# Hereditary sensory neuropathy with spastic paraplegia
KEGG disease H02580
Category: Nervous system disease

Hereditary sensory neuropathy with spastic paraplegia is a very rare disease with both autosomal dominant and recessive modes of inheritance. The autosomal recessive form is characterised by progressive sensory neuropathy associated with a spastic paraplegia and a mutilating lower limb acropathy. It has been reported that mutations in CCT5 cause this disease. CCT5 gene encodes the epsilon subunit of the cytosolic chaperonin-containing t- complex peptide-1.

Genes
- CCT5 (chaperonin containing TCP1 subunit 5)

Networks
- Telomere length regulation (nt06510)

Classification
- Human diseases in ICD-11 classification > 08 Diseases of the nervous system > Disorders of nerve root, plexus or peripheral nerves > Hereditary neuropathy > 8C21  Hereditary sensory or autonomic neuropathy
- Pathway-based classification of diseases > Replication, repair and transcription > nt06510  Telomere length regulation

Cross-references
- ICD-11: 8C21
- MeSH: D009477
- OMIM: 256840

References
- Thomas PK et al. Autosomal recessive hereditary sensory neuropathy with spastic paraplegia. Brain 117 ( Pt 4):651-9 (1994) PMID:7922454
- Bouhouche A et al. Mutation in the epsilon subunit of the cytosolic chaperonin-containing t-complex peptide-1 (Cct5) gene causes autosomal recessive mutilating sensory neuropathy with spastic paraplegia. J Med Genet 43:441-3 (2006) doi:10.1136/jmg.2005.039230
